NME2: innate immunity interactions
Curated in InnateDB. Organism: Homo sapiens.

- EGR1 interacts with NME2 (physical association; NME2 dna). chromatin immunoprecipitation assay, prostate cancer cell line, PMID 19032775
- NME2 interacts with ASH2L (physical association; ASH2L dna). chromatin immunoprecipitation assay, epithelial cell of lung, lung adenocarcinoma cell line, PMID 25249619
- NME2 interacts with BTG1 (physical association; BTG1 dna). chromatin immunoprecipitation assay, epithelial cell of lung, lung adenocarcinoma cell line, PMID 25249619
- NME2 interacts with CTGF (physical association; CTGF dna). chromatin immunoprecipitation assay, epithelial cell of lung, lung adenocarcinoma cell line, PMID 25249619
- NME2 interacts with ELK3 (physical association; ELK3 dna). chromatin immunoprecipitation assay, epithelial cell of lung, lung adenocarcinoma cell line, PMID 25249619
- NME2 interacts with ERBB4 (physical association; ERBB4 dna). chromatin immunoprecipitation assay, epithelial cell of lung, lung adenocarcinoma cell line, PMID 25249619
- NME2 interacts with HNF4G (physical association; HNF4G dna). chromatin immunoprecipitation assay, epithelial cell of lung, lung adenocarcinoma cell line, PMID 25249619
- NME2 interacts with INHBA (physical association; INHBA dna). chromatin immunoprecipitation assay, epithelial cell of lung, lung adenocarcinoma cell line, PMID 25249619
- NME2 interacts with KLF10 (physical association; KLF10 dna). chromatin immunoprecipitation assay, epithelial cell of lung, lung adenocarcinoma cell line, PMID 25249619
- NME2 interacts with KYNU (physical association; KYNU dna). chromatin immunoprecipitation assay, epithelial cell of lung, lung adenocarcinoma cell line, PMID 25249619
- NME2 interacts with LRRC8A (physical association; LRRC8A dna). chromatin immunoprecipitation assay, epithelial cell of lung, lung adenocarcinoma cell line, PMID 25249619
- NME2 interacts with MAML1 (physical association; MAML1 dna). chromatin immunoprecipitation assay, epithelial cell of lung, lung adenocarcinoma cell line, PMID 25249619
- NME2 interacts with MSH6 (physical association; MSH6 dna). chromatin immunoprecipitation assay, epithelial cell of lung, lung adenocarcinoma cell line, PMID 25249619
- NME2 interacts with Ppp2ca (physical association). coimmunoprecipitation, fibroblast, embryonic fibroblast cell line, PMID 17163575; pull down, fibroblast, embryonic fibroblast cell line, PMID 17163575
- NME2 interacts with RHOB (physical association; RHOB dna). chromatin immunoprecipitation assay, epithelial cell of lung, lung adenocarcinoma cell line, PMID 25249619
- NME2 interacts with RNF6 (physical association; RNF6 dna). chromatin immunoprecipitation assay, epithelial cell of lung, lung adenocarcinoma cell line, PMID 25249619
- NME2 interacts with SQLE (physical association; SQLE dna). chromatin immunoprecipitation assay, epithelial cell of lung, lung adenocarcinoma cell line, PMID 25249619
- NME2 interacts with STK4 (physical association; STK4 dna). chromatin immunoprecipitation assay, epithelial cell of lung, lung adenocarcinoma cell line, PMID 25249619
- NME2 interacts with TIA1 (physical association; TIA1 dna). chromatin immunoprecipitation assay, epithelial cell of lung, lung adenocarcinoma cell line, PMID 25249619
- NME2 interacts with TSPAN13 (physical association; TSPAN13 dna). chromatin immunoprecipitation assay, epithelial cell of lung, lung adenocarcinoma cell line, PMID 25249619
- NME2 interacts with UGT2B7 (physical association; UGT2B7 dna). chromatin immunoprecipitation assay, epithelial cell of lung, lung adenocarcinoma cell line, PMID 25249619
- NME2 interacts with VCL (physical association; VCL dna). chromatin immunoprecipitation assay, epithelial cell of lung, lung adenocarcinoma cell line, PMID 25249619
- RHOB interacts with NME2 (physical association). two hybrid, PMID 19637314